Curated chemical-gene interactions, Comparative Toxicogenomics Database
Organism: Mus musculus

Effects on cell and tissue processes:
- the compound results in increased cell population proliferation, in Lymph Nodes (PMID 24172597)

Compound: 5-amino-o-cresol (MeSH C526646)
